ICOS: pathway-derived functional interactions
Reactome functional interaction network. Organism: Homo sapiens.

ICOS acts on [activation, same complex, shared input] PIK3CD, PIK3CG, PIK3R1, PIK3R5, PIK3R6.
ICOS is acted on by [activation] IL1RAP, IL1RL1, IL33, IRAK1, IRAK4, MYD88, TRAF6.
ICOS is acted on by [expression control] TCF12.
ICOS is functionally linked, without direction, to [same complex, same reaction, shared input] ICOSLG.